Pathway figure: Proposed model of norepinephrine’s antioxidant effect in ovarian surface epithelial cells
Paper: Norepinephrine Reduces Reactive Oxygen Species (ROS) and DNA Damage in Ovarian Surface Epithelial Cells. Pooja R Patel, et al. J Bioanal Biomed. 2015;7(3):75-80. PMC4495967, F6

Caption: Proposed model of norepinephrine’s antioxidant effect in ovarian surface epithelial cells. Outlined above is the proposed pathway by which norepinephrine decreases ROS generation and subsequent DNA damage in ovarian surface epithelial cells. In this model, norepinephrine acts as a rapid ROS scavenger leading to a decrease in downstream DNA damage and reactive transcription of genes involved in the cellular response to oxidative stress.
